A KEGG ortholog group

The ortholog described above: sporulation delaying protein B
KEGG ortholog K26995
Symbol: sdpB

## Genes in model organisms
Bacillus subtilis subsp. subtilis 168: yitO, sdpB
